A lipid-related gene of Mus musculus (LIPID MAPS Proteome Database).

Summary: This gene encodes an estrogen receptor, a member of the nuclear hormone family of intracellular receptors. The encoded protein, activated by the sex hormone estrogen, is a transcription factor composed of several domains important for hormone binding, DNA binding, and activation of transcription. Estrogen and its receptors are essential for sexual development and reproductive function, but also play a role in other tissues such as bone. Similar genes in human have been implicated in pathological processes including breast cancer, endometrial cancer, and osteoporosis. Alternative splicing results in multiple transcript variants. [provided by RefSeq, Oct 2014]
Function: The steroid hormones and their receptors are involved in the regulation of eukaryotic gene expression and affect cellular proliferation and differentiation in target tissues.
Similarity: Belongs to the nuclear hormone receptor family.
Similarity: Belongs to the nuclear hormone receptor family. NR3 subfamily.
Similarity: Contains nuclear receptor DNA-binding domain.
Subcellular Location: Nucleus .
Subunit: Binds DNA as a homodimer.
GO function: chromatin binding (IDA); core promoter sequence-specific DNA binding (IEA); estrogen-activated sequence-specific DNA binding RNA polymerase II transcription factor activity (IEA); estrogen response element binding (IEA); ligand-activated sequence-specific DNA binding RNA polymerase II transcription factor activity (IDA); RNA polymerase II core promoter proximal region sequence-specific DNA binding (IEA); RNA polymerase II core promoter proximal region sequence-specific DNA binding transcription factor activity involved in positive regulation of transcription (IEA); steroid binding (IEA); zinc ion binding (IEA)
GO process: androgen metabolic process (IMP); antral ovarian follicle growth (IMP); cellular response to estrogen stimulus (IMP); epithelial cell development (IMP); epithelial cell proliferation involved in mammary gland duct elongation (IMP); intracellular receptor signaling pathway (IDA); male gonad development (IMP); mammary gland alveolus development (IMP); mammary gland branching involved in pregnancy (IMP); negative regulation of gene expression (IEA); negative regulation of I-kappaB kinase/NF-kappaB signaling (IEA); negative regulation of sequence-specific DNA binding transcription factor activity (IEA); positive regulation of fibroblast proliferation (IMP); positive regulation of nitric oxide biosynthetic process (IEA); positive regulation of nitric-oxide synthase activity (IEA); positive regulation of retinoic acid receptor signaling pathway (IEA); positive regulation of sequence-specific DNA binding transcription factor activity (IEA); positive regulation of transcription from RNA polymerase II promoter (IMP); prostate epithelial cord arborization involved in prostate glandular acinus morphogenesis (IMP); prostate epithelial cord elongation (IMP); regulation of apoptotic process (IMP); regulation of branching involved in prostate gland morphogenesis (IMP); regulation of transcription, DNA-templated (IDA); response to estradiol (IEA); uterus development (IGI); vagina development (IGI)
GO component: cytoplasm (IDA); nucleus (IDA); plasma membrane (IEA)
Domains: Nuclear hormone receptor, ligand-binding; Nuclear hormone receptor, ligand-binding, core; Oestrogen receptor; Oestrogen receptor/oestrogen-related receptor; Oestrogen-type nuclear receptor final C-terminal domain; Steroid hormone receptor; Zinc finger, NHR/GATA-type; Zinc finger, nuclear hormone receptor-type

Together, these records describe Esr1, estrogen receptor 1 (alpha) (Mus musculus).